pelargonidin 3-O-[2"-O-(xylosyl)] glucoside (cpd34919) in ModelSEED biochemistry

formula C26H28O14, charge 0, mass 563.491; SMILES [O-]c1cc(O)cc2[o+]c(-c3ccc(O)cc3)c(O[C@@H]3O[C@H](CO)[C@@H](O)[C@H](O)[C@H]3O[C@@H]3OC[C@@H](O)[C@H](O)[C@H]3O)cc12; InChIKey NKUOSFBSKVBOJC-AOBOYTTNSA-N

Synonyms: pelargonidin 3-O-beta-D-sambubioside; pelargonidin 3-sambubioside

MetaCyc CPD-18091

Formed in:
- UDP-xylose + Pelargonidin 3-glucoside <=> UDP + H+ + pelargonidin 3-O-[2"-O-(xylosyl)] glucoside (rxn45815)
Consumed in:
- UDP-glucose + pelargonidin 3-O-[2"-O-(xylosyl)] glucoside => UDP + H+ + pelargonidin 3-sambubioside-5-glucoside (rxn42159)
- 4-Coumaroyl-CoA + pelargonidin 3-O-[2"-O-(xylosyl)] glucoside <=> CoA + H+ + pelargonidin 3-O-[2"-O-xylosyl) 6"-O-(p-coumaroyl) glucoside (rxn45254)
- Caffeoyl-CoA + pelargonidin 3-O-[2"-O-(xylosyl)] glucoside <=> CoA + pelargonidin 3-O-[2"-O-xylosyl) 6"-O-(caffeoyl) glucoside (rxn47977)